Pathway figure: Schematic depicting possiblem echanisms governing the pro-tumorigenesis effect of NET and miR181a targets in the PGRMC1/EGFR–PI3K/Akt/mTOR signaling pathway in breastepithelialMCF10Acells
Paper: MicroRNA-181a suppresses norethisterone-promoted tumorigenesis of breast epithelial MCF10A cells through the PGRMC1/EGFR–PI3K/Akt/mTOR signaling pathway. Guiju Cai, et al. Transl Oncol. 2021 Jun;14(6):101068. PMC7974027, F7
Text mining of the figure suggests these Homo sapiens genes: EGFR, PGRMC1, PTEN, MTOR, PCNA, CCND1, BCL2, CASP9
Text mining of the figure suggests these Mus musculus genes: Egfr, Pgrmc1, Pten, pr, Mtor, Pcna, Ccnd1, Bcl2, Casp7

Caption: Schematic depicting possiblem echanisms governing the pro-tumorigenesis effect of NET and miR181a targets in the PGRMC1/EGFR–PI3K/Akt/mTOR signaling pathway in breastepithelialMCF10Acells. Akt, proteinkinaseB(PKB); BCL2, B-celllymphoma2; CASP-7, caspase7; CASP-9, caspase9; EGFR, epidermal growth factor receptor; ER, estrogen receptor; mTOR, mechanistic target of rapamycin; NET, norethister one; PCNA, proliferating cell nuclear antigen; PGRMC1, progesterone receptor membrane component 1; PI3K, phosphoinositide-3-kinase; PIP2, phosphatidylinositol (4,5)-bisphosphate; PIP3, phosphatidylinositol (3,4,5)-trisphosphate; PR, progesteronereceptor; PTEN, phosphatase and tensinhomolog.
